Reaction: O2 + 2-Oxoglutarate + (Pro-Ala-Pro-Lys)3 <-> CO2 + Succinate + 4-Hydroxyprolyl-peptide (SABIO-RK)

Arabidopsis thaliana: procollagen-proline dioxygenase (EC 1.14.11.2), P4H1 (Q9ZW86). Source: Cloning and characterization of a low molecular weight prolyl 4-hydroxylase from Arabidopsis thaliana. Effective hydroxylation of proline-rich, collagen-like, and hypoxia-inducible transcription factor alpha-like peptides (PMID 11976332).
  - 2-Oxoglutarate + (Pro-Ala-Pro-Lys)3 + O2 => 4-Hydroxyprolyl-peptide + Succinate + CO2; cofactor L-Ascorbate, Fe2+; recombinant; pH 7.8, 30 °C; Km((Pro-Ala-Pro-Lys)3) 9e-05 M, concentration(Fe2+) 5e-05 M, concentration(2-Oxoglutarate) 0.0001 M, concentration(L-Ascorbate) 0.001 M